Neladalkib (USAN/INN)
KEGG drug D13079

[Properties]
Formula: C23H22ClFN6O
Exact mass: 452.1528
Mol weight: 452.91

[Efficacy]
Antineoplastic, Anaplastic lymphoma kinase (ALK) inhibitor

[Targets]
ALK (CD246)

[Pathways of the targets]
Pathways in cancer (hsa05200)
Non-small cell lung cancer (hsa05223)

[Class]
Antineoplastic
DG01918  Tyrosine kinase inhibitor
DG03136  ALK inhibitor

[Classification]
Drug groups > Antineoplastic > DG01918  Tyrosine kinase inhibitor > DG03136  ALK inhibitor
Target-based classification of drugs > Protein kinases > Receptor tyrosine kinases (RTK) > ALK family > ALK (CD246)

[Comment]
Treatment of non-small cell lung cancer and solid tumors harboring ALK rearrangement or activating ALK mutation

[Cross-references]
CAS: 2739866-40-9
PubChem: 507530394
